Therapy-Resistant Acute Myeloid Leukemia Stem Cells Are Resensitized to Venetoclax + Azacitidine by Targeting Fatty Acid Desaturases 1 and 2
Therapy-Resistant Acute Myeloid Leukemia Stem Cells Are Resensitized to Venetoclax + Azacitidine by Targeting Fatty Acid Desaturases 1 and 2. Rachel Culp-Hill, et al. Metabolites. 2023 Apr;13(4):467. PMC10142983, F6

Inhibition of FADS1 and FADS2 decreases products of ω6 pathway and flux into the TCA cycle. Relative abundance after metabolic flux using stable heavy isotope labeled (13C-18) linoleic acid (18:2) at 12 h post treatment with 5 μM CP24,879 (FADS1/2 inhibitor) and 0.5 μM SC26196 (FADS2 inhibitor) in M9-ENL1 cells. * p ≤ 0.05, ** p ≤ 0.01.

Text mining of the figure suggests these Homo sapiens genes: FADS1, GLA, FADS2
